Organism: Homo sapiens
Source: DisGeNet, disease

Members (39):
1. ABCB1, ACSL1, ACSL4, ACSL5, ADIPOQ, AHR, ALB, CALCA, CAT, CD69, COL2A1, CP, CRP, DNMT1, EGFR, GSK3B, IFNG, IL10, IL13, IL17A, IL1B, IL1RL1, IL33, IL4, IL6, LEP, MMP3, MPO, PTGER4, RAG2, SAA1, SFRP4, STAT1, STAT3, TAC1, TNF, TNFRSF11B, TXNDC5, VEGFA

Category: Arthritis, Experimental